# CTRL
Organism: Homo sapiens

Complexes listed under this subunit:
- HT_DM_Cluster447: CTRB1, CTRL, CTRB2, CNPY4, CNPY3 [Compleat; PMID 22036573]
- HT_DM_Cluster211: PLA2G4B, JMJD7, CTRB1, CTRL, CTRB2 [Compleat; PMID 22036573]
- HT_DM_Cluster269: CELA3A, CTRB1, CTRL, CTRB2, CTRC, CELA1 [Compleat; PMID 22036573]